Reaction: 5-(2'-Formylethyl)-4,6-dihydroxypicolinate (MNXM1369506) + CO2 (MNXM13) + H(+) (MNXM1) = 5-(3'-carboxy-3'-oxopropyl)-4,6-dihydroxypicolinate (MNXM5549)
Mass and charge balanced.
Compounds:
- 5-(2'-Formylethyl)-4,6-dihydroxypicolinate (MNXM1369506; seedM:cpd03365), C9H7NO5, charge -2, SMILES O=CCCC1C(=O)N=C(C(=O)[O-])C=C1[O-]
- CO2 (MNXM13; chebi:16526), CO2, charge 0, SMILES O=C=O
- H(+) (MNXM1; mnx:PROTON), H, charge 1, SMILES [H+]
- 5-(3'-carboxy-3'-oxopropyl)-4,6-dihydroxypicolinate (MNXM5549; chebi:2013), C10H8NO7, charge -1, SMILES O=C([O-])C1=CC(O)=C(CCC(=O)C(=O)O)C(=O)N1

The same reaction in each source database:
- ModelSEED: CO2 + 5-(2'-Formylethyl)-4,6-dihydroxypicolinate = H+ + 5-(3'-Carboxy-3'-oxopropyl)-4,6-dihydroxypicolinate

Names: R04918

Source identifiers: ModelSEED rxn03367
MetaNetX MNXR195789
